ZNF431 (Homo sapiens): relations recorded in Comparative Toxicogenomics Database
Pathway Commons computed the links between genes from records about chemicals. Many just mean that two genes share a chemical or a treatment in the cited papers.

ZNF431 is affected by CGP 52608 [PMID 28238834]; Resveratrol [PMID 23557933]; acrylamide [PMID 32763439]; benzo[a]pyrene [PMID 27901495]; cisplatin [PMID 27392435]; doxorubicin [PMID 29803840]; gallic acid [PMID 34408198]; leflunomide [PMID 28988120]; ozone [PMID 35430440]; paracetamol [PMID 22230336]; silicon dioxide [PMID 25895662]; sodium arsenite [PMID 34032870]; temozolomide [PMID 31758290]; testosterone [PMID 33359661]; urethane [PMID 28818685].
ZNF431 is in a complex with RORA.